Ubiquitin-conjugating enzyme E2 E1 (gene UBE2E1, UniProt P51965, HMDBP00620, locus 3p24.2); also called UbcH6, Ubiquitin carrier protein E1, Ubiquitin-protein ligase E1

Organism: Homo sapiens
Type: enzyme
EC: 2.3.2.23, 2.3.2.24
Location: Nucleus
General function: Involved in acid-amino acid ligase activity
Specific function: Accepts ubiquitin from the E1 complex and catalyzes its covalent attachment to other proteins. Catalyzes the covalent attachment of ISG15 to other proteins. Mediates the selective degradation of short-lived and abnormal proteins. In vitro also catalyzes 'Lys-48'-linked polyubiquitination.
Domains: UQ_con (PF00179)

Reactions:
Adenosine triphosphate + ubiquitin + protein lysine = Adenosine monophosphate + Pyrophosphate + protein N-ubiquityllysine (experimental data)

Associated metabolites:
Adenosine monophosphate; Pyrophosphate; Adenosine triphosphate; Phosphate

Pathways:
Protein processing in endoplasmic reticulum (map04141); protein ubiquitination; Ubiquitin mediated proteolysis (map04120)

Gene Ontology:
Biological process: ISG15-protein conjugation; cytokine-mediated signaling pathway; anaphase-promoting complex-dependent proteasomal ubiquitin-dependent protein catabolic process; mitotic cell cycle spindle assembly checkpoint; negative regulation of ubiquitin-protein ligase activity involved in mitotic cell cycle; positive regulation of ubiquitin-protein ligase activity involved in mitotic cell cycle; protein K48-linked ubiquitination; histone H2B ubiquitination; histone monoubiquitination
Cellular component: nucleoplasm; cytosol; ubiquitin ligase complex
Function: small conjugating protein ligase activity; acid-amino acid ligase activity; catalytic activity; ligase activity; ligase activity, forming carbon-nitrogen bonds
Molecular function: ubiquitin-protein ligase activity; ISG15 ligase activity; ATP binding
Process: regulation of protein metabolic process; regulation of metabolic process; metabolic process; post-translational protein modification; biological regulation; regulation of biological process; regulation of macromolecule metabolic process; macromolecule metabolic process; macromolecule modification; protein modification process

References:
PMID 14702039, PMID 15489334, PMID 19413330, PMID 19534553, PMID 20061386, PMID 16428300, PMID 18845142, PMID 8576257